3beta-hydroxycostunolide (cpd31647) in ModelSEED biochemistry

formula C15H20O3, charge 0, mass 248.321; SMILES C=C1C(=O)O[C@@H]2/C=C(\C)[C@@H](O)C/C=C(\C)CC[C@@H]12; InChIKey XQVSREKNQZKAKU-RZPRNJIHSA-N

Synonyms: (3aS,6E,9S,10E,11aR)-9-hydroxy-6,10-dimethyl-3-methylene-3a,4,5,8,9,11a-hexahydrocyclodeca[b]furan-2(3H)-one; chanfillin; hanfillin; hanphilline; hanphyllin

MetaCyc CPD-16771; ChEBI 144560

Formed in:
- O2 + Costunolide + Reduced flavin <=> H2O + H+ + Flavin + 3beta-hydroxycostunolide (rxn42201)
- O2 + Costunolide + reduced [NADPH--hemoprotein reductase] <=> H2O + H+ + 3beta-hydroxycostunolide + oxidized [NADPH--hemoprotein reductase] (rxn55029)